Glycolysis in Culex pipiens (House mosquito)

Class: Carbohydrate degradation

Sub-pathway: D-glyceraldehyde 3-phosphate from glycerone phosphate
Step 1 of 1: Triosephosphate isomerase, gene Tpi, UniProt P91919, EC 5.3.1.1
  D-glyceraldehyde 3-phosphate = dihydroxyacetone phosphate [RHEA:18585]
  Evidence for the pathway: by sequence model
